AT5G18640, alpha/beta-Hydrolases superfamily protein (Arabidopsis thaliana)

Lipid-related gene in the LIPID MAPS Proteome Database (LMP009832). Gene ID 831982. UniProt F4JY30.

Synonyms: T1A4.20; T1A4_20
GO function: hydrolase activity (IEA)
GO process: lipid metabolic process (IEA)
Domains: Alpha/Beta hydrolase fold; Fungal lipase-like domain